Nr6a1 (MGI:MGI:1352459)
Organism: Mus musculus
Type: Gene Ontology causal activity model

Annotated activities:
- Nr6a1 has RNA polymerase II cis-regulatory region sequence-specific DNA binding; input Nanog [direct assay: PMID 16166633]
- Nr6a1 has RNA polymerase II cis-regulatory region sequence-specific DNA binding; input Pou5f1 [direct assay: PMID 11702949, PMID 16166633]
- Nr6a1 acts causally upstream of or within negative regulation of transcription by RNA polymerase II (input Pou5f1) [mutant phenotype: PMID 12381721]
- Nr6a1 acts causally upstream of or within negative regulation of transcription by RNA polymerase II (input Nanog) [direct assay: PMID 16166633]
- Nr6a1 has protein binding; input Ncor2 [physical interaction: PMID 11702949]
Other statements:
- Nr6a1 (part of transcription regulator complex) [direct assay: PMID 16166633]